Ortholog: peptidoglycan LD-endopeptidase LytH
KEGG ortholog K21472
Symbol: lytH
EC: 3.4.-.-

[Functional classification]
* KEGG Orthology (KO) > Brite Hierarchies > Protein families: metabolism > Peptidases and inhibitors
* KEGG Orthology (KO) > Brite Hierarchies > Protein families: metabolism > Peptidoglycan biosynthesis and degradation proteins
* Peptidases and inhibitors > Metallo peptidases > Family M23
* Peptidoglycan biosynthesis and degradation proteins > Peptidoglycan biosynthesis and degradation > Endopeptidase

[Genes in model organisms]
* Bacillus subtilis subsp. subtilis 168: lytH
* Pseudomonas aeruginosa PAO1: PA5551

[Cross-references]
* COG: COG0739

[References]
* Horsburgh GJ et al. Characterization of LytH, a differentiation-associated peptidoglycan hydrolase of Bacillus subtilis involved in endospore cortex maturation. J Bacteriol 185:3813-20 (2003) PMID:12813075
